L-threonine degradation via oxydo-reductase pathway in Escherichia coli (strain K12 / MC4100 / BW2952)

Class: Amino-acid degradation

Sub-pathway: glycine from L-threonine
Step 1 of 2: L-threonine 3-dehydrogenase, gene tdh (BWG_3307), UniProt C4ZXK8, EC 1.1.1.103
  L-threonine + NAD(+) = (2S)-2-amino-3-oxobutanoate + NADH + H(+) [RHEA:13161]
  Cofactors: Zn(2+)
  Location: Cytoplasm
  Function: Catalyzes the NAD(+)-dependent oxidation of L-threonine to 2-amino-3-ketobutyrate.
  Evidence for the pathway: by sequence model
